Candidate Homo sapiens genes, from OCR of the figure and alias matching: SPHK1, SPNS2, PLK1

Caption: The role of S1P/S1P5pathway in mitotic regulation
Paper: Sphingosine 1-Phosphate signaling controls mitosis. Olivier Cuvillier, et al. Oncotarget. 2017 Dec 29;8(70):114414-114415. PMC5777696, F1
Pathway figure: S1P/S1P5pathway in mitotic regulation
